MNXR174943: oligopeptide-transporting ATPase

Reaction: H(+) (MNXM1) [side 1] + ADP (MNXM40333) [side 1] + gramicidin C (MNXM55648) [side 1] + phosphate (MNXM9) [side 1] = ATP (MNXM3) [side 1] + gramicidin C (MNXM55648) [side 2] + H2O (WATER) [side 1]
Mass and charge balanced. Transport between compartments.
Compounds:
- H(+) (MNXM1; mnx:PROTON), H, charge 1, SMILES [H+]
- ADP (MNXM40333; chebi:456216), C10H12N5O10P2, charge -3, SMILES NC1=NC=NC2=C1N=CN2[C@@H]1O[C@H](COP(=O)([O-])OP(=O)([O-])[O-])[C@@H](O)[C@H]1O
- gramicidin C (MNXM55648; metacycM:CPD-10417), C97H139N19O18, charge 0, SMILES CC(C)C[C@@H](NC(=O)[C@H](C)NC(=O)CNC(=O)[C@@H](NC=O)C(C)C)C(=O)N[C@@H](C)C(=O)N[C@@H](C(=O)N[C@H](C(=O)N[C@@H](C(=O)N[C@@H](CC1=CNC2=C1C=CC=C2)C(=O)N[C@H](CC(C)C)C(=O)N[C@@H](CC1=CC=C(O)C=C1)C(=O)N[C@H](CC(C)C)C(=O)N[C@@H](CC1=CNC2=C1C=CC=C2)C(=O)N[C@H](CC(C)C)C(=O)N[C@@H](CC1=CNC2=C1C=CC=C2)C(=O)NCCO)C(C)C)C(C)C)C(C)C
- phosphate (MNXM9; chebi:43474), HO4P, charge -2, SMILES [H]OP(=O)([O-])[O-]
- ATP (MNXM3; chebi:30616), C10H12N5O13P3, charge -4, SMILES NC1=NC=NC2=C1N=CN2[C@@H]1O[C@H](COP(=O)([O-])OP(=O)([O-])OP(=O)([O-])[O-])[C@@H](O)[C@H]1O
- H2O (WATER; mnx:WATER), H2O, charge 0, SMILES [H]O[H]
EC numbers: 3.6.3.23 (Transferred entry: 7.4.2.6)

The same reaction in each source database:
- ModelSEED rxn18630 (oligopeptide-transporting ATPase; 3.6.3.23-RXN.ce.metaexp.CPD-10417_CPD-10417; ATP phosphohydrolase (oligopeptide-importing); oligopeptide permease): H2O [inside] + ATP [inside] + gramicidin C [outside] = ADP [inside] + Phosphate [inside] + H+ [inside] + gramicidin C [inside]
